EC 3.4.23.15: renin

Other names: angiotensin-forming enzyme; angiotensinogenase
Class: Hydrolases (EC 3.-.-.-) > Acting on peptide bonds (peptidases) (EC 3.4.-.-) > Aspartic endopeptidases (EC 3.4.23.-)
Reaction catalysed:
- Cleavage of Leu-|-Xaa bond in angiotensinogen to generate angiotensin I
Comments:
- Belongs to peptidase family A1.
- Formerly EC 3.4.4.15 and EC 3.4.99.19.

Swiss-Prot proteins (12 in 10 organisms):
- Callithrix jacchus (White-tufted-ear marmoset) (Simia Jacchus): REN (Q9TSZ1)
- Canis lupus familiaris (Dog) (Canis familiaris): REN (Q6DYE7)
- Echis ocellatus (Ocellated saw-scaled viper): Asp-Eoc123 (Q18DC8), Asp-Eoc51 (Q18DC9)
- Homo sapiens (Human): REN (P00797)
- Macaca fascicularis (Crab-eating macaque) (Cynomolgus monkey): REN (Q6DLS0)
- Macaca mulatta (Rhesus macaque): REN (Q6DLW5)
- Mus musculus (Mouse): Ren1 (P06281), Ren2 (P00796)
- Ovis aries (Sheep): REN (P52115)
- Pan troglodytes (Chimpanzee): REN (P60016)
- Rattus norvegicus (Rat): Ren1 (P08424)
